# resistin
KEGG ortholog K13438
Symbol: RETN

Functional classification
  KEGG Orthology (KO) > Brite Hierarchies > Protein families: signaling and cellular processes > Cytokines and neuropeptides
  Cytokines and neuropeptides > Neuropeptides > Unclassified

Genes in model organisms
  Homo sapiens (human): RETN, RETNLB
  Mus musculus (house mouse): Retnlg, Retn
  Rattus norvegicus (rat): Retn, Retnlg

References
  Holcomb IN et al. FIZZ1, a novel cysteine-rich secreted protein associated with pulmonary inflammation, defines a new gene family. EMBO J 19:4046-55 (2000) doi:10.1093/emboj/19.15.4046
  Steppan CM et al. The hormone resistin links obesity to diabetes. Nature 409:307-12 (2001) doi:10.1038/35053000
  Galic S et al. Adipose tissue as an endocrine organ. Mol Cell Endocrinol 316:129-39 (2010) doi:10.1016/j.mce.2009.08.018
